Caption: Protein SUMOylation is necessary for cell state transitions and tumorigenesis. In embryonic development, dynamic levels of SUMOylation control stem cell potency and differentiation. Cancer stem cells are maintained by high activity of the SUMOylation pathway, and SUMOylation of transcription factor Etv1 acts as a switch between stem and nonstem cancer cell states in mammary tumors. Moreover, SUMOylation‐dependent mechanisms in cancer cells also contribute to the establishment of a tumor‐permissive microenvironment
Paper: Small modifier, big decision: switching to SUMO mode adds weight to cancer stemness in mammary tumors. Veronika Yevdokimova, et al. Mol Oncol. 2025 Aug;19(8). PMC12330926, F1
Pathway figure: Protein SUMOylation is necessary for cell state transitions and tumorigenesis
